PRAMEF2 (Homo sapiens): relations recorded in Comparative Toxicogenomics Database
Pathway Commons computed the links between genes from records about chemicals. Many just mean that two genes share a chemical or a treatment in the cited papers.

PRAMEF2 is affected by CGP 52608 [PMID 28238834]; aflatoxin B1 [PMID 22100608].
PRAMEF2 is in a complex with RORA.